WNK4 (Homo sapiens): relations recorded in HumanCyc
Pathway Commons derived these pairs by rule from the database's reactions. Any PMIDs belong to those reactions, and may not test the pair.

WNK4 catalyses a step that follows the step catalysed by OGA [PMID 11788610].